sdpRI
Bacillus subtilis 168, DBTBS 4.1

Genes
Genes Synonyms Direction Genome position Function COG ID
yvbA sdpR - 3466085..3466357

x0133-BAC  
yvaZ sdpI - 3465465..3466088

 

Operon evidence: Genome analysis
Reference: Gonzalez-Pastor JE, et al. (2003)

Promoters

Binding factor Regulation Location Absolute position Binding seq.(cis-element) Experimental evidence
AbrB Negative ND ND ND Ellermeier CD, et al. (2006): DB RG
SigA Promoter -37:+8 3467377..3467421 GGGTTGTTTTTAAAAAAATTCAAGTTATAATGAAAATAATACATT Ellermeier CD, et al. (2006): PE
YvbA Negative -37:+39 3467346..3467421 GGGTTGTTTTTAAAAAAATTCAAGTTATAATGAAAATAATACATTTATACAAATATCTAAATGTCTAAATGTTTTT Gonzalez-Pastor JE, et al. (2003): RG
Ellermeier CD, et al. (2006): RG DB GS FT

Terminator

Terminator sequence Absolute position Position from stop codon Free energy [kcal/mol] Downstream of
CACGTTGAAAAAGTGTCTTGCGGAGCAATCCGCAAGACACTCAATTATAATGGATTATT
           >>>>>>>>>>>>>    <<<<<<<<<<<<<
3466401..3466430
-345..-316
-28.1
yvbA
